Nptn (MGI:MGI:108077)
Organism: Mus musculus
Type: Gene Ontology causal activity model

Annotated activities:
- Nptn acts causally upstream of or within excitatory synapse assembly [PMID 24554721]
- Nptn acts causally upstream of or within modulation of chemical synaptic transmission [PMID 24554721]
- Nptn acts causally upstream of or within synapse organization (occurs in CA2 pyramidal cell layer) [PMID 24554721]
- Nptn acts causally upstream of or within regulation of receptor localization to synapse [PMID 24554721]
- Nptn acts causally upstream of or within synapse organization (occurs in CA1 pyramidal cell layer) [PMID 24554721]
Other statements:
- Nptn (located in dendrite) [PMID 24554721]